Pathway: phospholipid metabolism
Organism: Rhodopseudomonas palustris (strain BisB18)

Class: Lipid metabolism

Member: Phosphate acyltransferase, gene plsX (RPC_2675), UniProt Q214G2, EC 2.3.1.274
  a fatty acyl-[ACP] + phosphate = an acyl phosphate + holo-[ACP] [RHEA:42292]
  Location: Cytoplasm
  Evidence for the pathway: by sequence model
Member: Glycerol-3-phosphate acyltransferase, gene plsY (RPC_2245), UniProt Q215Y7, EC 2.3.1.275
  an acyl phosphate + sn-glycerol 3-phosphate = a 1-acyl-sn-glycero-3-phosphate + phosphate [RHEA:34075]
  Location: Cell inner membrane; Multi-pass membrane protein
  Function: Catalyzes the transfer of an acyl group from acyl-phosphate (acyl-PO(4)) to glycerol-3-phosphate (G3P) to form lysophosphatidic acid (LPA). This enzyme utilizes acyl-phosphate as fatty acyl donor, but not acyl-CoA or acyl-ACP.
  Evidence for the pathway: by sequence model
